Caption: Cγ-condensation involves the degradation of β–O–4 at high temperatures(A) Pathway for homolysis of free-phenolic β–O–4 model (GG) and the Cγ-condensation reaction.(B) Quantitative analysis of the coniferyl alcohol (CA) and diary propylene (DAP) products generated from GG without or with abundant 4-methyl syringol (MS).(C) 2D HSQC spectra of the products resultant from high-temperature treatment of GG (250°C, 0.01 M acetic acid, 1 h), and DAP model
Paper: Manipulation of lignin condensation pathways to produce different bisphenols from biomass. Lizhen Huang, et al. Innovation (Camb). 2025 Oct 06;6(10). PMC12529615, F2
Pathway figure: CGamma-condensation involves the degradation of B–O–4 at high temperatures(A) Pathway for homolysis of free-phenolic B–O–4 model (GG) and the CGamma-condensation reaction
